1,4-dihydroxy-2-naphthoate biosynthesis in Listeria monocytogenes serovar 1/2a (strain ATCC BAA-679 / EGD-e)

Class: Quinol/quinone metabolism

Sub-pathway: 1,4-dihydroxy-2-naphthoate from chorismate
Step 2 of 7: 2-succinyl-5-enolpyruvyl-6-hydroxy-3-cyclohexene-1-carboxylate synthase, gene menD (lmo1675), UniProt Q8Y6K9, EC 2.2.1.9
  isochorismate + 2-oxoglutarate + H(+) = 5-enolpyruvoyl-6-hydroxy-2-succinyl-cyclohex-3-ene-1-carboxylate + CO2 [RHEA:25593]
  Cofactors: Mg(2+), Mn(2+), thiamine diphosphate
  Evidence for the pathway: by sequence model
Step 5 of 7: 2-succinylbenzoate--CoA ligase, gene menE (lmo1672), UniProt P58730, EC 6.2.1.26
  2-succinylbenzoate + ATP + CoA = 2-succinylbenzoyl-CoA + AMP + diphosphate [RHEA:17009]
  Evidence for the pathway: by sequence model
